Relations of Homo sapiens NOTCH2 in INOH, through Pathway Commons
The pairs below are inferred automatically from reactions and complexes. Any citations are for those, not for the pair itself. Where INOH names a whole class, such as kinases, every member is listed, tested or not.

NOTCH2 has its state changed by FBXW7 [PMID 9389650, 11585921, 11818085, 12651094, 14986688, 15288257]; FURIN [PMID 9244302, 9653148, 9727485, 10075724, 10221902, 10669757 and 6 more]; ITCH [PMID 10353900, 10940313, 11818085, 12651094, 14986688]; LFNG [PMID 9187150, 9207795, 10734111, 10934472, 10935626, 10935637 and 5 more]; MFNG [PMID 9187150, 9207795, 10935626, 10935637, 11346656, 12464310 and 2 more]; PSEN1 [PMID 9620803, 10206645, 11518718, 12209127, 12651094, 14567914 and 4 more]; PSEN2 [PMID 9620803, 10206645, 11518718, 12209127, 12651094, 14567914 and 4 more]; RFNG [PMID 9187150, 9207795, 10935626, 10935637, 12464310, 14986688 and 1 more].
NOTCH2 has its transport controlled by PSEN1 [PMID 9620803, 10206645, 11518718, 12209127, 12651094, 14567914 and 4 more]; PSEN2 [PMID 9620803, 10206645, 11518718, 12209127, 12651094, 14567914 and 4 more].
NOTCH2 is in a complex with DTX1; DTX2; DTX3; NUMB.